MNXR200705: monovalent cation:proton antiport

Reaction: PMF (MNXM01) [side 1] + a monovalent inorganic cation (MNXM1136474) [side 2] = PMF (MNXM01) [side 2] + a monovalent inorganic cation (MNXM1136474) [side 1]
Mass and charge balanced. Transport between compartments.
Compounds:
- PMF (MNXM01; mnx:PMF), H, charge 1, SMILES [H+]
- a monovalent inorganic cation (MNXM1136474; metacycM:Monovalent-Inorganic-Cations)

The same reaction in each source database:
- MetaCyc TRANS-RXN-479 (monovalent cation:proton antiport): a monovalent inorganic cation [inside] + H+ [outside] <=> a monovalent inorganic cation [outside] + H+ [inside]
